Possible Homo sapiens genes, matched automatically to the figure's text: MAPK14, MAPK11, MAPK13, MAPK12, MAP2K3, MAP2K1, MAP2K2, PCDH8, SEMA3A, NRP1, CDH3, CDH4, CDH9, CDH12, CDH13, CDH15, CDH18, CDH20, CDH19, CDH22, CDH1, CDH2, CDH5, CDH6, CDH7, CDH8, CDH10, CDH11, CDH16, CDH17, CDH24

Caption: Molecular mechanisms of Tao kinases in neurodevelopment. TAO2 could regulate dendrite development (blue labeled) and spine development (yellow labeled) with multiple signaling pathways. In Drosophila, Tao kinase regulated dendritic development is also indicated with an unknown upstream pathway [?-pTao-Microtubule (MT)/actin] (purple labeled). In addition, TAO2 functions downstream of BDNF to activate the JNK signaling cascade to regulate interneuron maturation during development. However, whether TAO kinases contribute to axonal development and the underlying mechanisms remains to be determined. See details in the main text.
Paper: Clinical and Neurobiological Aspects of TAO Kinase Family in Neurodevelopmental Disorders. Chun Hu, et al. Front Mol Neurosci. 2021;14:655037. PMC8044823, F3
Pathway figure: Molecular mechanisms of Tao kinases in neurodevelopment
